Organism: Yersinia pestis

Member: Chitooligosaccharide deacetylase, gene chbG (YPO2682), UniProt Q8ZDA6, EC 3.5.1.105
  N,N'-diacetylchitobiose + H2O = N-acetyl-beta-D-glucosaminyl-(1->4)-D-glucosamine + acetate [RHEA:27469]
  diacetylchitobiose-6'-phosphate + H2O = N'-monoacetylchitobiose-6'-phosphate + acetate [RHEA:35083]
  Cofactors: Mg(2+)
  Location: Cytoplasm
  Function: Involved in the degradation of chitin. ChbG is essential for growth on the acetylated chitooligosaccharides chitobiose and chitotriose but is dispensable for growth on cellobiose and chitosan dimer, the deacetylated form of chitobiose. Deacetylation of chitobiose-6-P and chitotriose-6-P is necessary for both the activation of the chb promoter by the regulatory protein ChbR and the hydrolysis of phosphorylated beta-glucosides by the phospho-beta-glucosidase ChbF. Catalyzes the removal of only one acetyl group from chitobiose-6-P to yield monoacetylchitobiose-6-P, the inducer of ChbR and the substrate of ChbF.
  Evidence for the pathway: by sequence model

Pathway: chitin degradation (glycan degradation) in Yersinia pestis.
